# N-acetylneuraminate lyase (gene NANA, UniProt Q5PLE9, HMDBP14200); also called NAL, Neu5Ac lyase, N-acetylneuraminate pyruvate-lyase, N-acetylneuraminic acid aldolase, Sialate lyase, Sialic acid aldolase, Sialic acid lyase

Organism: Salmonella enterica subsp. enterica serovar Paratyphi A str. ATCC 9150
EC: 4.1.3.3
Specific function: Catalyzes the reversible aldol cleavage of N-acetylneuraminic acid (sialic acid; Neu5Ac) to form pyruvate and N-acetylmannosamine (ManNAc) via a Schiff base intermediate.
Domains: DHDPS (PF00701)

## Reactions
reaction R01811 (experimental data)

## Associated metabolites
Schiff base

## Pathways
Amino sugar and nucleotide sugar metabolism (map00520); N-acetylneuraminate degradation

## Gene Ontology
Biological process: N-acetylneuraminate catabolic process; carbohydrate metabolic process
Cellular component: cytoplasm
Molecular function: N-acetylneuraminate lyase activity

## References
PMID 15531882